Relations of Homo sapiens HMGB1P6 in Comparative Toxicogenomics Database, through Pathway Commons

HMGB1P6 is affected by aristolochic acid A [PMID 33212167].